Herpesviridae capsid vertex component 1
KEGG ortholog K26017
Symbol: UL17

Pathways
- Virion - Herpesvirus (map03266)

Functional classification
- KEGG Orthology (KO) > Brite Hierarchies > Viral protein families > Viral proteins
- Viral proteins > dsDNA viruses > Human herpes simplex virus 1/2

References
- McGeoch DJ et al. The complete DNA sequence of the long unique region in the genome of herpes simplex virus type 1. J Gen Virol 69 ( Pt 7):1531-74 (1988) PMID:2839594
- Toropova K et al. The herpes simplex virus 1 UL17 protein is the second constituent of the capsid vertex-specific component required for DNA packaging and retention. J Virol 85:7513-22 (2011) doi:10.1128/JVI.00837-11
